Organism: Homo sapiens
EC: 1.14.14.154
Location: Endoplasmic reticulum membrane (Potential); Microsome membrane (Potential)
General function: Involved in monooxygenase activity
Specific function: Catalyzes C14-demethylation of lanosterol; it transforms lanosterol into 4,4'-dimethyl cholesta-8,14,24-triene-3-beta-ol.
Domains: p450 (PF00067)

Reactions
reaction R05640 (experimental data)
reaction R05731 (experimental data)

Pathways
Alendronate Action Pathway (SMP00095); Atorvastatin Action Pathway (SMP00131); Cerivastatin Action Pathway (SMP00111); CHILD Syndrome (SMP00387); Cholesteryl ester storage disease (SMP00508); Chondrodysplasia Punctata II, X Linked Dominant (CDPX2) (SMP00388); Desmosterolosis (SMP00386); Fluvastatin Action Pathway (SMP00119); Hyper-IgD syndrome (SMP00509); Hypercholesterolemia (SMP00209); Ibandronate Action Pathway (SMP00079); Lovastatin Action Pathway (SMP00099); Lysosomal Acid Lipase Deficiency (Wolman Disease) (SMP00319); Mevalonic aciduria (SMP00510); Pamidronate Action Pathway (SMP00117); Pravastatin Action Pathway (SMP00089); Risedronate Action Pathway (SMP00112); Rosuvastatin Action Pathway (SMP00092); Simvastatin Action Pathway (SMP00082); Smith-Lemli-Opitz Syndrome (SLOS) (SMP00389); Steroid Biosynthesis (SMP00023); Steroid biosynthesis (map00100); Wolman disease (SMP00511); Zoledronate Action Pathway (SMP00107); zymosterol biosynthesis

Associated metabolites
Lanosterol; 4,4-Dimethylcholesta-8,14,24-trienol; Obtusifoliol; delta8,14-Sterol; Heme; NADP; NADPH; Formic acid; Oxygen; Water; Tioconazole (PMID 17139284, 17016423, 15625110, 10592235); Sertaconazole (PMID 19934256); Itraconazole (PMID 11752352, 10608831, 16964330); Hydrogen Ion

Gene Ontology
Biological process: xenobiotic metabolic process; cholesterol biosynthetic process
Cellular component: integral to membrane; endoplasmic reticulum membrane
Function: ion binding; heme binding; monooxygenase activity; electron carrier activity; cation binding; metal ion binding; binding; catalytic activity; transition metal ion binding; iron ion binding; oxidoreductase activity
Molecular function: heme binding; iron ion binding; sterol 14-demethylase activity; electron carrier activity

References
PMID 14702039, PMID 15489334, PMID 12690205, PMID 12853948, PMID 8619637, PMID 8797093, PMID 8809088, PMID 8975714

Protein: Lanosterol 14-alpha demethylase (gene CYP51A1, UniProt Q16850, HMDBP00265, locus 7q21.2); also called CYPLI, Cytochrome P450 51A1, Cytochrome P450-14DM, Cytochrome P45014DM, Cytochrome P450LI, LDM, Sterol 14-alpha demethylase